An enzyme

Reaction:
- beta-amyrin + [reduced NADPH---hemoprotein reductase] + O2 = daturadiol + [oxidized NADPH---hemoprotein reductase] + H2O

Reactions in KEGG:
- beta-Amyrin + [Reduced NADPH---hemoprotein reductase] + Oxygen <=> Daturadiol + [Oxidized NADPH---hemoprotein reductase] + H2O (R11976)

Substrates:
- beta-amyrin; [reduced NADPH---hemoprotein reductase]; O2

Products:
- daturadiol; [oxidized NADPH---hemoprotein reductase]; H2O

Name of this enzyme: beta-amyrin 6beta-monooxygenase
EC 1.14.14.64
Class: Oxidoreductases > Acting on paired donors, with incorporation or reduction of molecular oxygen > With reduced flavin or flavoprotein as one donor, and incorporation of one atom of oxygen into the other donor
Systematic name: beta-amyrin,[reduced NADPH---hemoprotein reductase]:oxygen oxidoreductase (daturadiol-forming)
Also called: CYP716E26

Comment:
- A cytochrome P-450 (heme-thiolate) protein isolated from the plant Solanum lycopersicum (tomato).

Orthologs:
- beta-amyrin 6beta-monooxygenase (CYP716E26, K22621)

History:
- EC 1.14.14.64 created 2018

References:
- Yasumoto S et al. Functional Characterization of CYP716 Family P450 Enzymes in Triterpenoid Biosynthesis in Tomato. Front Plant Sci 8:21 (2017) PMID:28194155
